VPS16: pathway-derived functional interactions
Reactome functional interaction network. Organism: Homo sapiens.

VPS16 is functionally linked, without direction, to [same complex] VPS11, VPS18, VPS33A, VPS33B, VPS39, VPS41, VPS45.